A drug

## Properties
  Formula: C52H55FN10O15
  Exact mass: 1078.3832
  Mol weight: 1079.05

## Efficacy
  Antineoplastic, Topoisomerase I inhibitor

## Targets
  TOP1

## Class
  Antineoplastic
  DG01529  Topoisomerase inhibitor
  DG01526  Topoisomerase I inhibitor

This drug is Brengitecan (USAN).
KEGG drug D13047

## Classification
  Drug groups > Antineoplastic > DG01529  Topoisomerase inhibitor > DG01526  Topoisomerase I inhibitor
  Target-based classification of drugs > Enzymes > Isomerases (EC5) > DNA topoisomerase > TOP1

## Cross-references
  CAS: 2750623-07-3
  PubChem: 505917320
